CSH1 (Homo sapiens): relations recorded in Comparative Toxicogenomics Database
This database curates links between chemicals and genes. Its gene-to-gene pairs are inferred by rule, often only because both genes are linked to the same chemical, so the cited papers may not show a direct effect.

CSH1 is affected by Arsenic Trioxide [PMID 15761015]; CGP 52608 [PMID 28238834]; afimoxifene [PMID 21233418]; beta-naphthoflavone [PMID 32858204]; colforsin daropate hydrochloride [PMID 29679653]; estrogen [PMID 21233418]; ethanol [PMID 20621659]; fonofos [PMID 22847954]; hydrogen peroxide [PMID 20044591]; parathion [PMID 22847954]; propanal [PMID 26079696]; terbufos [PMID 22847954]; trichostatin A [PMID 24935251]; valproic acid [PMID 29154799].
CSH1 is in a complex with RORA.